ahrrb (ZFIN:ZDB-GENE-051018-2)
GO-CAM causal activity model. Organism: Danio rerio.

Annotated activities:
- ahrrb acts causally upstream of or within regulation of transcription by RNA polymerase II [PMID 19494032]
- ahrrb acts causally upstream of or within cellular response to xenobiotic stimulus [PMID 16122694]
- ahrrb acts causally upstream of or within regulation of gene expression [PMID 16122694]